Regulation of GF-RTK-RAS-ERK signaling, RAS ubiquitination by CUL3 complex
KEGG network element N01596, Homo sapiens
Type: Reference

Definition:
(LZTR1+CUL3) -| (RAS,RIT1)

Steps:
(1) (LZTR1+CUL3) inhibits (RAS,RIT1) (((HRAS, KRAS, NRAS), RIT1)).

Genes:
- LZTR1; leucine zipper like transcription regulator 1 (GeneID 8216)
- CUL3; cullin 3 (GeneID 8452)
- HRAS; HRas proto-oncogene, GTPase (GeneID 3265)
- KRAS; KRAS proto-oncogene, GTPase (GeneID 3845)
- NRAS; NRAS proto-oncogene, GTPase (GeneID 4893)
- RIT1; Ras like without CAAX 1 (GeneID 6016)

Network maps:
- MAPK signaling (nt06526)

References:
- Tartaglia M et al. The molecular genetics of RASopathies: An update on novel disease genes and new disorders. Am J Med Genet C Semin Med Genet 190:425-439 (2022) doi:10.1002/ajmg.c.32012
